fatty acid β-oxidation I (generic)

Organism: Escherichia coli K-12 MG1655
Source: EcoCyc 27.1

Identifier: FAO-PWY
Pathway class: Fatty Acids Degradation
Evidence: experimental
References: PMID 12535077, 4886296

Summary:
Aerobic pathway

Although enzymes of the pathway handle both short- and long-chain fatty acids, it is the long-chain compounds that induce the enzymes of the pathway [PMID 4886296, 6271734]. Each turn of the cycle removes two carbon atoms until only two or three remain. When even-numbered fatty acids are broken down, a two-carbon compound remains, acetyl-CoA. When odd number fatty acids are broken down, a three-carbon residue results, propionyl-CoA. This is further catabolized by the reactions of proprionate catabolism. Unsaturated fatty acids, with cis double bonds located at odd-numbered carbon atoms, enter the main pathway of saturated fatty acid degradation by converting related metabolites of cis configuration and D stereoisomers, derived from breakdown of unsaturated fatty acids, to the trans- or L isomers of saturated fatty acid breakdown by an isomerase and an epimerase, respectively. When cis double bonds are located at even-numbered carbon atoms, such as linoleic acid (cis,cis(9,12)-octadecadienoic acid), after the fatty acid is degraded to the ten carbon stage an extra step is required to deal with the resulting compound, trans,δ(2)-cis,δ(4)decadienoyl-CoA. The enzyme 2,4-dienoyl-CoA reductase, E.C. 1.3.1.34, converts this to trans,δ(2)decenoyl-CoA which enters the normal cycle at the point of the isomerase.

Anaerobic pathway

More recently, an anaerobic pathway of fatty acid metabolism has been characterized [PMID 12535077]. Anaerobic β-oxidation of fatty acids utilizes fumarate as the terminal electron acceptor [PMID 15213221]. In contrast to the aerobic pathway, octanoate and decanoate can serve as substrates for the anaerobic fatty acid oxidation pathway [PMID 12535077]. In the anaerobic pathway FadI, FadJ, and FadK serve functions parallel to those of FadA, FadB, and FadD in the aerobic pathway [PMID 12535077]. 

The glyoxylate cycle is necessary for anaerobic or aerobic fatty acid oxidation to provide the carbon and energy for cell growth [PMID 12535077].

Reaction steps:
1. a 2,3,4-saturated fatty acid + coenzyme A + ATP => a 2,3,4-saturated fatty acyl CoA + diphosphate + AMP (EC 6.2.1; ACYLCOASYN-RXN)
   no enzyme is linked to this step in the database
2. a 2,3,4-saturated fatty acyl CoA + an oxidized electron-transfer flavoprotein + H+ => a trans-2-enoyl-CoA + a reduced electron-transfer flavoprotein (EC 1.3.8; ACYLCOADEHYDROG-RXN)
   enzyme: acyl-CoA dehydrogenase, encoded by fadE (b0221); evidence: experimental, PMID 12057976, 4886296, 334745. Note: The instance reactions below support FBA modeling of unsaturated fatty acid β-oxidation.
3. a cis-3-enoyl-CoA <=> a trans-2-enoyl-CoA (EC 5.3.3.8; ENOYL-COA-DELTA-ISOM-RXN)
   enzyme: dodecenoyl-CoA D-isomerase, encoded by fadJ (b2341); evidence: computational, experimental, PMID 12535077
   enzyme: Δ3-cis-Δ2-trans-enoyl-CoA isomerase, encoded by fadB (b3846); inhibited by N-ethylmaleimide, tris-hydrochloride, iodoacetamide; Km (3Z)-tetradec-3-enoyl-CoA 5.8 µM, (3Z)-tetradec-3-enoyl-CoA 6 µM, (3Z)-oct-3-enoyl-CoA 4 µM; kcat (3Z)-tetradec-3-enoyl-CoA 62 /s, (3Z)-tetradec-3-enoyl-CoA 63 /s, (3Z)-oct-3-enoyl-CoA 48 /s; evidence: experimental, PMID 6402028, 3286611, 8454629, 7756275, 8755745, 8993342, 9283097. Note: The enzyme was initially purified from E. coli B [PMID 368024, 6350283].
4. a trans-2-enoyl-CoA + H2O <=> a (3S)-3-hydroxyacyl-CoA (EC 4.2.1.17; ENOYL-COA-HYDRAT-RXN)
   enzyme: enoyl-CoA hydratase, encoded by fadB (b3846); inhibited by (3Z)-oct-3-enoyl-CoA (competitive), tris-hydrochloride, iodoacetamide; Km crotonyl-CoA 64 µM, trans-hexadec-2-enoyl-CoA 4.6 µM, crotonyl-CoA 53 µM, crotonyl-CoA 23 µM; kcat crotonyl-CoA 825 /s, trans-hexadec-2-enoyl-CoA 29 /s, crotonyl-CoA 775 /s; evidence: experimental, PMID 8454629, 334745, 374410, 6402028, 6144665, 3286611, 1748662, 7756275, 8755745, 8993342, 9283097. Note: The E. coli B enzyme was also purified and analyzed [PMID 322129, 368024, 3882701, 6350283, 23906801].
   enzyme: enoyl-CoA hydratase, encoded by fadJ (b2341); evidence: computational, experimental, PMID 12535077
   follows step 2
5. a (3R)-3-hydroxyacyl-CoA <=> a (3S)-3-hydroxyacyl-CoA (EC 5.1.2.3; OHBUTYRYL-COA-EPIM-RXN)
   enzyme: 3-hydroxybutyryl-CoA epimerase, encoded by fadJ (b2341); evidence: computational, experimental, PMID 12535077
   enzyme: 3-hydroxyacyl-CoA epimerase, encoded by fadB (b3846); inhibited by iodoacetamide, tris-hydrochloride; Km (R)-3-hydroxyoctanoyl-CoA 17 µM, D-3-hydroxy-4-trans-decenoyl-CoA 38000 µM, L-3-hydroxy-4-trans-decenoyl-CoA 8700 µM; kcat (R)-3-hydroxyoctanoyl-CoA 13 /s; evidence: experimental, PMID 3286611, 1748662, 7756275
6. NAD+ + a (3S)-3-hydroxyacyl-CoA <=> NADH + a 3-oxoacyl-CoA + H+ (EC 1.1.1.35; OHACYL-COA-DEHYDROG-RXN)
   enzyme: 3-hydroxyacyl-CoA dehydrogenase, encoded by fadB (b3846); inhibited by iodoacetamide, tris-hydrochloride; Km acetoacetyl-CoA 390 µM, acetoacetyl-CoA 70 µM, NADH 1.8 µM, 3-hydroxyhexadecanoyl-CoA 3.6 µM, 3-oxo-palmitoyl-CoA 37 µM, NAD+ 95 µM, NADH 32 µM, acetoacetyl-CoA 69 µM, NADH 2 µM, NADH 24 µM; kcat acetoacetyl-CoA 25.9 /s, acetoacetyl-CoA 383 /s, 3-hydroxyhexadecanoyl-CoA 113 /s, 3-oxo-palmitoyl-CoA 1066 /s, acetoacetyl-CoA 382 /s; evidence: experimental, PMID 334745, 6402028, 6144665, 3286611, 8454629, 7756275, 8755745, 8993342, 9283097, 23656231. Note: The enzyme was initially purified from E. coli B [PMID 322129, 368024, 3882701, 6350283].
   enzyme: 3-hydroxyacyl-CoA dehydrogenase, encoded by fadJ (b2341); evidence: computational, experimental, PMID 12535077
   follows step 4
7. a 3-oxoacyl-CoA + coenzyme A => a 2,3,4-saturated fatty acyl CoA + acetyl-CoA (EC 2.3.1.16; KETOACYLCOATHIOL-RXN)
   enzyme: acetyl-CoA C-acyltransferase, encoded by fadI (b2342); evidence: computational, experimental, PMID 12535077
   enzyme: 3-ketoacyl-CoA thiolase, encoded by fadA (b3845); inhibited by iodoacetamide, N-ethylmaleimide, tris; Km acetoacetyl-CoA 422.5 µM, acetoacetyl-CoA 54 µM, acetoacetyl-CoA 42 µM, coenzyme A 40 µM; kcat acetoacetyl-CoA 0.75 /s; evidence: experimental, PMID 12535077, 4886296, 4887396, 4928881, 4861587, 11946314, 4919548, 334745, 3286611, 6402028, 23656231. Note: The enzyme was initially purified from E. coli B and is active on substrates with chain lengths between 4 and 16 carbons [PMID 236278, 322129, 344310, 368024, 14707139].

Genes (5): fadE, fadJ, fadB, fadI, fadA
